EC 4.1.1.15: glutamate decarboxylase (BRENDA) (part 1 of 9)
Reaction: L-glutamate = 4-aminobutanoate + CO2
Class: Lyases > Carbon-carbon lyases > Carboxy-lyases
Synonyms: 42 kDa biotin-coupled protein, 65 kDa glutamic acid decarboxylase, 67 kDa glutamic acid decarboxylase, Aspartate 1-decarboxylase, Aspartic alpha-decarboxylase, Cysteic acid decarboxylase, Decarboxylase, glutamate, ERT D1, GAD, GAD-65, GAD-67, GAD-alpha, GAD-beta, GAD-gamma, GAD1, GAD2, GAD3, Gad56, GAD65, GAD67, GadA, GadB, GADB1, GADCase, gamma-Glutamate decarboxylase, GDC, GDCase, Glt decarboxylase, glutamate decarboxylase, glutamate decarboxylase 1, glutamate decarboxylase 65, glutamate decarboxylase 67, Glutamic acid decarboxylase, glutamic acid decarboxylase 65, glutamic acid decarboxylase 67, glutamic acid decarboxylase-65, glutamic acid decarboxylase-67, glutamic acid decarboxylase67, Glutamic decarboxylase, L-Aspartate-alpha-decarboxylase, L-glutamate 1-carboxylyase, L-Glutamate alpha-decarboxylase, L-Glutamate decarboxylase, L-Glutamic acid decarboxylase, L-Glutamic decarboxylase, LbGAD, MGAD, More, p42
BRENDA pathways: alanine metabolism; cysteine metabolism; glutamate and glutamine metabolism
KEGG pathways: Alanine, aspartate and glutamate metabolism; Biosynthesis of secondary metabolites; Butanoate metabolism; Microbial metabolism in diverse environments; Pantothenate and CoA biosynthesis; Taurine and hypotaurine metabolism; beta-Alanine metabolism
MetaCyc pathways: GABA shunt I; GABA shunt II; L-glutamate degradation IX (via 4-aminobutanoate); beta-alanine biosynthesis III; taurine biosynthesis I; taurine biosynthesis III

Denner, L.A.; Wei, S.C.; Lin, H.S.; Lin, C.T.; Wu, J.Y. Brain L-glutamate decarboxylase: purification and subunit structure (1987), Proc. Natl. Acad. Sci. USA, 84, 668-672.
Organisms: Rattus norvegicus
Substrates and products: L-Glu -> 4-Aminobutanoate + CO2
Inhibitors (-): 2-oxoglutarate; 3-Mercaptopropionic acid; 5,5'-dithiobis(2-nitrobenzoate); aminooxyacetic acid; beta-Methylene-DL-Asp; NaCl; Zinc acetate
KM: 1.59 mM for L-Glu
Source tissue: brain
Subunits: x * 40000, SDS-PAGE in presence of 4 M urea and 2-mercaptoethanol; x * 40000 + x * 80000, SDS-PAGE
Molecular weight: 40000 Da (x * 40000, SDS-PAGE in presence of 4 M urea and 2-mercaptoethanol); 40000 Da (x * 40000 + x * 80000, SDS-PAGE); 80000 Da (x * 40000 + x * 80000, SDS-PAGE); 110000 Da (gel filtration); 120000 Da (gradient PAGE)
pH optimum: 7.3

Matsumoto, T.; Yamaura, I.; Funatsu, M. Purification and properties of glutamate decarboxylase from squash (1986), Agric. Biol. Chem., 50, 1413-1417.
Organisms: Cucurbita maxima
Substrates and products: L-Glu -> 4-Aminobutanoate + CO2
KM: 8.3 mM for L-Glu
pH optimum: 5.8
Temperature optimum: 60 °C
pH stability: 4 (24 h, 8°C, 60% loss of activity); 5-7 (24 h, 8°C, stable); 8 (24 h, 8°C, 90% loss of activity)
Thermal stability: 50 °C (1 h, stable in this range); 70 °C (1 h, 85% loss of activity)

Fonda, M.L. L-Glutamate decarboxylase from bacteria (1985), Methods Enzymol., 113, 11-16.
Organisms: Clostridium perfringens, Escherichia coli
Substrates and products: L-alpha-Methylglutamate -> ? [Escherichia coli]; L-Glu -> 4-Aminobutanoate + CO2 [Escherichia coli, Clostridium perfringens]
Cofactors: pyridoxal 5'-phosphate (one molecule of pyridoxal 5'-phosphate is covalently bound to a lysyl residue) [Escherichia coli]
Activators (+): Br- (activates) [Escherichia coli]; Cl- (activates) [Escherichia coli]; F- (activates) [Escherichia coli]; I- (activates) [Escherichia coli]
Inhibitors (-): Cycloglutamates [Escherichia coli]; Substituted dicarboxylic acids [Escherichia coli]
KM: 0.5-1.9 mM for L-Glu (at pH 4.6) [Escherichia coli]; 0.6 mM for L-Glu [Clostridium perfringens]
Specific activity: 67.9 µmol/min/mg [Escherichia coli]
Subunits: hexamer (6 * 50000) [Escherichia coli]
Molecular weight: 50000 Da (6 * 50000) [Escherichia coli]; 290000 Da [Clostridium perfringens]; 310000 Da (equilibrium sedimentation) [Escherichia coli]
pH optimum: 4-4.5 [Escherichia coli]; 4.7 [Clostridium perfringens]

Wu, J.Y.; Denner, L.; Lin, C.T.; Song, G. L-Glutamate decarboxylase from brain (1985), Methods Enzymol., 113, 3-10.
Organisms: Rattus norvegicus
Substrates and products: L-Glu -> 4-Aminobutanoate + CO2
Source tissue: brain
Application: analysis (most important application of glutamate decarboxylase antibodies is to identify those neurons and neuronal projections that use 4-aminobutanoate as their neurotransmitter by immunocytochemical visualization)

Spink, D.C.; Porter, T.G.; Wu, S.J.; Martin, D.L. Characterization of three kinetically distinct forms of glutamate decarboxylase from pig brain (1985), Biochem. J., 231, 695-703.
Organisms: Sus scrofa
Substrates and products: L-Glu -> 4-Aminobutanoate + CO2
Cofactors: pyridoxal 5'-phosphate (tightly bound)
Inhibitors (-): 4-aminobutanoate; acetate; Glutarate
KM: 0.174 mM for L-Glu (enzyme form alpha); 0.451 mM for L-Glu (enzyme form beta); 1.237 mM for L-Glu (gamma-form)
Source tissue: brain
Purification: 3 enzyme form: alpha, beta and gamma

Satyanarayan, V.; Nair, P.M. Purification and characterization of glutamate decarboxylase from Solanum tuberosum (1985), Eur. J. Biochem., 150, 53-60.
Organisms: Solanum tuberosum
Substrates and products: L-Glu -> 4-Aminobutanoate + CO2
Cofactors: pyridoxal 5'-phosphate (Km: 0.02 mM); pyridoxal 5'-phosphate (contains 2 mol of pyridoxal 5'-phosphate per mol of enzyme)
Inhibitors (-): 3-Mercaptopropionic acid; 5,5'-dithiobis(2-nitrobenzoate); Cu2+; Fe2+; Hg2+; L-Thiomalic acid; NEM; p-hydroxymercuribenzoate; Thioglycollic acid
KM: 5.6 mM for L-Glu
Specific activity: 148.4 µmol/min/mg
Subunits: dimer (2 * 43000, SDS-PAGE)
Molecular weight: 43000 Da (2 * 43000, SDS-PAGE); 91000 Da (gel filtration)
pH optimum: 5.8
pH range: 4.5-7 (about 25% of maximal activity at pH 4.5 and pH 7.0)
Temperature optimum: 37 °C
Stability: inactivation by repeated freezing and thawing
Storage: -20°C, stable for up to 1 month

Prabhakaran, K.; Harris, E.B.; Kirchheimer, W.F. Glutamic acid decarboxylase in Mycobacterium leprae (1983), Arch. Microbiol., 134, 320-323.
Organisms: Mycobacterium leprae
Protein: spleen from Dasypus novemcinctus infected with Mycobacterium leprae
Substrates and products: L-Glu -> 4-Aminobutanoate + CO2
Cofactors: pyridoxal 5'-phosphate (dependent on)
Activators (+): 2-oxoglutarate (stimulates); 5,5'-dithiobis(2-nitrobenzoic acid) (stimulates); Glutarate (stimulates)
Inhibitors (-): Aminoethylylisothiouronium bromide; D-Glu; DL-alpha-Methylglutamate; glutathione; hydroxylamine; oxaloacetate
KM: Km-values depending on buffer
Source tissue: spleen from Dasypus novemcinctus infected with Mycobacterium leprae
Thermal stability: 37 °C (10 min, little loss of activity); 60 °C (10 min, over 50% loss of activity); 80 °C (10 min, complete inactivation)

Fields, H.A.; Wheeler, C.M.; Davis, C.L.; Warner, T.N.; Bradley, D.W.; Maynard, J.E. Purification and radiometric assay detection of glutamate decarboxylase (1982), J. Appl. Biochem., 4, 271-279.
Organisms: Escherichia coli
Substrates and products: L-Glu -> 4-Aminobutanoate + CO2
Specific activity: radiometric assay
Subunits: x * 51350, SDS-PAGE
Molecular weight: 51350 Da (x * 51350, SDS-PAGE)

Wu, J.Y. Purification and characterization of cysteic acid and cysteine sulfinic acid decarboxylase and L-glutamate decarboxylase from bovine brain (1982), Proc. Natl. Acad. Sci. USA, 79, 4270-4274.
Organisms: Bos taurus
Substrates and products: L-Cysteic acid -> ?; L-Cysteine sulfinic acid -> ?; L-Glu -> 4-Aminobutanoate + CO2
KM: 0.5-1.7 mM for L-Glu (from pH 5.8 to pH 7.8 the Km decreases from 1.7 mM at pH 5.8 to 0.5 mM at pH 7.8); 1.6 mM for L-Glu; 5.2 mM for cysteine sulfinic acid; 5.4 mM for L-cysteic acid
Source tissue: brain

Blindermann, J.M.; Maitre, M.; Ossola, L.; Mandel, P. Purification and some properties of L-glutamate decarboxylase from human brain (1978), Eur. J. Biochem., 86, 143-152.
Organisms: Homo sapiens
Substrates and products: L-Glu -> 4-Aminobutanoate + CO2
Inhibitors (-): 2-oxoglutarate; 3,4-dihydroxyphenylacetic acid; 3-Hydroxytyramine; 3-Mercaptopropionic acid; Asp; D-Glu; DL-alpha-Aminoadipic acid; DL-Penicillamine; KI; L-Cysteine hydrochloride; L-cysteine sulfinic acid
KM: 1.28 mM for L-Glu (pH 6.8)
Source tissue: brain
Subunits: dimer (2 * 67000, SDS-PAGE)
Molecular weight: 67000 Da (2 * 67000, SDS-PAGE); 100000 Da (gel filtration); 140000 Da (nondenaturing PAGE)
pH optimum: 6.8
pH range: 6-7.8 (pH 6.0: about 65% of maximal activity, pH 7.8: about 35% of maximal activity); 6.4-7.8 (pH 6.4: about 50% of maximal activity, pH 7.8: about 70% of maximal activity)
Thermal stability: 50 °C (50% loss of activity after 24 min)
Purification: partial

Yamaguchi, T.; Matsumura, Y. Purification of L-glutamate decarboxylase by affinity chromatography (1977), Biochim. Biophys. Acta, 481, 706-711.
Organisms: Rattus norvegicus
Substrates and products: L-Asp -> ? (Phe or 6-azauracil decrease specificity for L-Glu and increase specificity to L-Asp); L-Glu -> 4-Aminobutanoate + CO2 (6-azauracil or Phe decrease specificity for L-Glu and increased specificity to L-Asp)
Activators (+): 6-azauracil and Phe decrease specificity for L-Glu and increased specificity to L-Asp
Source tissue: brain

Inatomi, K.; Slaughter, J.C. Glutamate decarboxylase from barley embryos and roots (1975), Biochem. J., 147, 479-484.
Organisms: Hordeum vulgare
Substrates and products: L-Glu -> 4-Aminobutanoate + CO2
Cofactors: pyridoxal 5'-phosphate (activates up to 3.5times)
Inhibitors (-): 2-mercaptoethanol (enzyme form I and II from embryos); Cys (enzyme from embryos); dithiothreitol (enzyme from embryos); reduced glutathione (enzyme from embryos)
KM: 22 mM for L-Glu
Source tissue: embryo (2 enzyme form: I and II); root (1 enzyme form)
Molecular weight: 120000 Da (enzyme form II from embryo, sucrose density gradient centrifugation); 256000 Da (enzyme form I from embryo, sucrose density gradient centrifugation); 310000 Da (root enzyme)
Storage: 0°C, slight decrease in activity after 2 days

Wu, J.Y.; Matsuda, T.; Roberts, E. Purification and characterization of glutamate decarboxylase from mouse brain (1973), J. Biol. Chem., 248, 3029-3034.
Organisms: Mus musculus
Substrates and products: L-Asp -> ? (3-5% of the activity with L-Glu); L-Glu -> 4-Aminobutanoate + CO2
Cofactors: pyridoxal 5'-phosphate (Km: 0.00005 mM)
KM: 0.7 mM for L-Glu
Source tissue: brain
Subunits: dimer (2 * 44000, high speed equilibrium sedimentation after treatment with 6 M guanidine HCl and 0.1 M beta-mercaptoethanol)
Molecular weight: 44000 Da (2 * 44000, high speed equilibrium sedimentation after treatment with 6 M guanidine HCl and 0.1 M beta-mercaptoethanol); 85000 Da (high speed sedimentation equilibrium); 86000 Da (gel filtration)
pH optimum: 7

Roberts, E.; Frankel, S. Further studies of glutamic acid decarboxylase in brain (1951), J. Biol. Chem., 190, 505-512.
Organisms: Mus musculus
Substrates and products: L-Glu -> 4-Aminobutanoate + CO2
Cofactors: pyridoxal 5'-phosphate (highly specific as coenzyme)
Inhibitors (-): 2-oxoglutarate; D-Glu
Source tissue: brain
pH optimum: 6.4-6.5
pH range: 6-7.5 (pH 6.0: about 80% of maximal activity, pH 7.5: about 65% of maximal activity)

Johnson, B.S.; Singh, N.K.; Cherry, J.H.; Locy, R.D. Purification and characterization of glutamate decarboxylase from cowpea (1997), Phytochemistry, 46, 39-44.
Organisms: Vigna unguiculata
Substrates and products: L-Glu -> 4-Aminobutanoate + CO2
Cofactors: Calmodulin (plus Ca2+, at pH 5.8, activates)
Metals and ions: Ca2+ (plus calmudulin, at pH 5.8, activates)
Inhibitors (-): L-Glu (substrate inhibition at high concentrations)
KM: 3.2 mM for L-Glu
Specific activity: 2.57 µmol/min/mg
Source tissue: pod
pH optimum: 5.5-6
pH range: 4-6.5 (pH 4.0: about 75% of maximal activity, pH 6.5: about 55% of maximal activity)

Matsumoto, T.; Yamaura, I.; Funatsu, M. Physical properties of glutamate decarboxylase from squash (1990), Agric. Biol. Chem., 54, 3001-3003.
Organisms: Cucurbita maxima
Substrates and products: L-Glu -> 4-Aminobutanoate + CO2
Subunits: hexamer (6 * 58000, SDS-PAGE, gel filtration in presence of SDS)
Molecular weight: 58000 Da (6 * 58000, SDS-PAGE, gel filtration in presence of SDS); 220000 Da (equilibrium sedimentation); 340000 Da (gel filtration)

Turano, F.J.; Fang, T.K. Characterization of two glutamate decarboxylase cDNA clones from Arabidopsis (1998), Plant Physiol., 117, 1411-1421.
Organisms: Arabidopsis sp.
Protein: strain L. Heynh. Ecotype Columbia, 2 isoenzymes: GAD1 and GAD2
Natural substrates and products: L-Glu -> ? (isoenzyme GAD2 may play a unique role in nitrogen metabolism)
Substrates and products: L-Glu -> 4-Aminobutanoate + CO2
Cofactors: Calmodulin (stimulation be Ca2+ plus calmodulin, no stimulation by Ca2+ or calmodulin alone)
Metals and ions: Ca2+ (stimulation by Ca2+ plus calmodulin, no stimulation by Ca2+ or calmodulin alone)
Subunits: x * 58000, isoenzyme GAD1, SDS-PAGE; x * 56000, isoenzyme GAD2, SDS-PAGE
Molecular weight: 56000 Da (x * 56000, isoenzyme GAD2, SDS-PAGE); 58000 Da (x * 58000, isoenzyme GAD1, SDS-PAGE)
Cloning: expression in Escherichia coli
Purification: recombinant isoenzymes

Chu, W.C.; Metzler, D.E. Enzymatically active truncated cat brain glutamate decarboxylase: expression, purification, and absorption spectrum (1994), Arch. Biochem. Biophys., 313, 287-295.
Organisms: Felis catus
Substrates and products: L-Glu -> 4-Aminobutanoate + CO2
KM: 0.6 mM for L-Glu (pH 7.8); 1.37 mM for L-Glu
kcat: 7 s-1 for L-Glu
Specific activity: 3.25 µmol/min/mg
Source tissue: brain
Subunits: dimer (2 * 59000, SDS-PAGE)
Molecular weight: 59000 Da (2 * 59000, SDS-PAGE); 110000 Da (nondenaturing PAGE)
pH optimum: 6.6
pH range: 5.2-7.8 (pH 5.2: about 55% of maximal activity, pH 7.8: about 35% of maximal activity)
Cloning: truncated enzyme, recloned into the Escherichia coli expression vector pET11a, the N-terminal 77-84 amino acid residues encoded by the cloned gene have been deleted

Nathan, B.; Hsu, C.C.; Bao, J.; Wu, R.; Wu, J.Y. Purification and characterization of a novel form of brain L-glutamate decarboxylase. A Ca2+-dependent peripheral membrane protein (1994), J. Biol. Chem., 269, 7249-7254.
Organisms: Sus scrofa
Natural substrates and products: L-Glu -> ? (production of 4-aminobutanoate, which is the major inhibitory neurotransmitter in the mammalian brain)
Substrates and products: L-Asp -> ? (2% of the activity with L-Glu); L-Cysteine sulfinic acid -> ? (8% of the activity with L-Glu); L-Glu -> 4-Aminobutanoate + CO2
Activators (+): 3-Mercaptopropionic acid; aminooxyacetic acid; PCMB
KM: 2.7 mM for L-Glu
Specific activity: 0.462 µmol/min/mg
Localisation: peripheral membrane protein
Source tissue: brain
Subunits: dimer (2 * 60000, SDS-PAGE)
Molecular weight: 60000 Da (2 * 60000, SDS-PAGE); 118000 Da (nondenaturing PAGE)
pH optimum: 7
Thermal stability: 45 °C (45 min, 78% loss of activity)

Hao, R.; Schmit, J.C. Purification and characterization of glutamate decarboxylase from Neurospora crassa conidia (1991), J. Biol. Chem., 266, 5135-5139.
Organisms: Neurospora crassa
Natural substrates and products: L-Glu -> ? (the enzyme is under the control of the asexual developmental cycle)
Substrates and products: L-Glu -> 4-Aminobutanoate + CO2
Cofactors: pyridoxal 5'-phosphate (Km: 0.00004 mM)
KM: 2.2 mM for L-Glu
Specific activity: 2.76 µmol/min/mg
Source tissue: conidium
Subunits: monomer (1 * 33200, SDS-PAGE)
Molecular weight: 30500 Da (gel filtration); 33200 Da (1 * 33200, SDS-PAGE)
pH optimum: 5

Bao, J.; Cheung, W.Y.; Wu, J.Y. Brain L-glutamate decarboxylase. Inhibition by phosphorylation and activation by dephosphorylation (1995), J. Biol. Chem., 270, 6464-6467.
Organisms: Sus scrofa
Substrates and products: L-Glu -> 4-Aminobutanoate + CO2
Activators (+): a model to link neuronal excitation and activation of L-glutamate decarboxylase by Ca2+-dependent phosphatase
Source tissue: brain

Youngs, T.L.; Tunnicliff, G. Substrate analogues and divalent cations as inhibitors of glutamate decarboxylase from Escherichia coli (1991), Biochem. Int., 23, 915-922.
Organisms: Escherichia coli, Mus musculus
Substrates and products: L-Glu -> 4-Aminobutanoate + CO2 [Mus musculus, Escherichia coli]
Inhibitors (-): 3,4,5-Trihydroxybenzoic acid (weak) [Escherichia coli]; 3,4,5-Trihydroxybenzoic acid [Mus musculus]; 3,4-dihydroxybenzoic acid (weak) [Escherichia coli]; 3,4-dihydroxybenzoic acid [Mus musculus]; 3,5-Dihydroxybenzoic acid (weak) [Escherichia coli]; 3,5-Dihydroxybenzoic acid [Mus musculus]; 3-Mercaptopropionic acid [Escherichia coli, Mus musculus]; 4,5-Dihydroxyisophthalic acid (weak) [Escherichia coli]; 4,5-Dihydroxyisophthalic acid [Mus musculus]; 4-bromoisophthalic acid [Escherichia coli, Mus musculus]; Cd2+ [Escherichia coli, Mus musculus]; Chelidamic acid (weak) [Escherichia coli]; Chelidamic acid [Mus musculus]; Chelidonic acid [Escherichia coli, Mus musculus]; Cu2+ [Escherichia coli, Mus musculus]; Fe2+ [Escherichia coli, Mus musculus]; Hg2+ [Escherichia coli, Mus musculus]; isophthalic acid [Escherichia coli, Mus musculus]; Mercaptosuccinic acid [Escherichia coli, Mus musculus]; Zn2+ (weak) [Escherichia coli]; Zn2+ [Mus musculus]
Source tissue: brain [Mus musculus]

Yun, S.J.; Oh, S.H. Cloning and characterization of a tobacco cDNA encoding calcium/calmodulin-dependent glutamate decarboxylase (1998), Mol. Cells, 8, 125-129.
Organisms: Nicotiana tabacum
Substrates and products: L-Glu -> 4-Aminobutanoate + CO2
Cofactors: Calmodulin (Ca2+/calmodulin-dependent enzyme with calmodulin binding activity)
Metals and ions: Ca2+ (Ca2+/calmodulin-dependent enzyme with calmodulin binding activity)
Source tissue: leaf
Cloning: expression in Escherichia coli

Ueno, Y.; Hayakawa, K.; Takahashi, S.; Oda, K. Purification and characterization of glutamate decarboxylase from Lactobacillus brevis IFO 12005 (1997), Biosci. Biotechnol. Biochem., 61, 1168-1171.
Organisms: Levilactobacillus brevis
Protein: IFO 12005
Substrates and products: L-Glu -> 4-Aminobutanoate + CO2
Activators (+): (NH4)2SO4 (activates)
KM: 9.3 mM for L-Glu
kcat: 6.5 s-1 for L-Glu
Molecular weight: 120000 Da (gel filtration)
pH optimum: 4.2
pH range: 3.3-5.8 (pH 3.3: about 20% of maximal activity, pH 3.5: about 65% of maximal activity, pH 5.2: about 55% of maximal activity, pH 5.8: about 20% of maximal activity)
Temperature optimum: 30 °C
Temperature range: 15-42 °C (15°C: 65% of maximal activity, 42°C: about 55% of maximal activity)

Tunnicliff, G. Action of inhibitors on brain glutamate decarboxylase (1990), Int. J. Biochem., 27, 1235-1241.
Organisms: Gallus gallus, Mus musculus, Rattus norvegicus, Sus scrofa
Substrates and products: L-Glu -> 4-Aminobutanoate + CO2 [Gallus gallus, Mus musculus, Rattus norvegicus, Sus scrofa]
Inhibitors (-): 2,6-pyridine dicarboxylic acid [Rattus norvegicus]; 2-Methyl-3,4-didehydroglutamic acid [Gallus gallus]; 3,4,5-Trihydroxybenzoic acid [Mus musculus, Rattus norvegicus]; 3,4-dihydroxybenzoic acid [Mus musculus, Rattus norvegicus]; 3-Bromopyruvate [Mus musculus]; 3-Mercaptopropionic acid [Mus musculus, Rattus norvegicus]; 4-Aminohex-5-ynoic acid [Mus musculus]; 5,5'-dithiobis(2-nitrobenzoate) [Mus musculus, Rattus norvegicus]; Asp (D-Asp, weak) [Mus musculus]; Carbohydrazide [Mus musculus]; DL-4-Amino-4-phosphonobutyrate [Mus musculus]; DL-Penicillamine [Mus musculus]; Glutamate gamma-hydroxamate (weak) [Mus musculus]; Isonicotinic acid hydrazide [Mus musculus]; L-aspartate beta-hydroxamate (weak) [Mus musculus]; L-Glu (weak) [Mus musculus]; malate (weak) [Mus musculus]; p-hydroxymercuribenzoate [Mus musculus]; Phenylglyoxal [Gallus gallus]; Semicarbazide [Mus musculus]; Thiocarbohydrazide [Mus musculus]; Thiomalate [Mus musculus]; Thiosemicarbazide [Mus musculus]; Zn2+ [Mus musculus]
Source tissue: brain [Mus musculus, Rattus norvegicus, Sus scrofa]; embryo [Gallus gallus]

Martin, D.L.; Martin, S.B.; Wu, S.J.; Espina, N. Regulatory properties of brain glutamate decarboxylase (GAD): the apoenzyme of GAD is present principally as the smaller of two molecular forms of GAD in brain (1991), J. Neurosci., 11, 2725-2731.
Organisms: Rattus norvegicus
Substrates and products: L-Glu -> 4-Aminobutanoate + CO2
Cofactors: pyridoxal 5'-phosphate (bound cofactor. The enzyme is present in large amounts as apoenzyme, that can by activated when additional 4-aminobutanoate synthesis is required)
Source tissue: brain

Bertoldi, M.; Carbone, V.; Borri Voltattorni, C. Ornithine and glutamate decarboxylases catalyze an oxidative deamination of their a-methyl substrates (1999), Biochem. J., 342, 509-512.
Organisms: Escherichia coli
Substrates and products: L-alpha-methylglutamate + O2 -> laevulinic acid + NH3
KM: 1.04 mM for L-alpha-Methylglutamate (pH 4.6, 25°C)
kcat: 9.53 s-1 for L-alpha-Methylglutamate (pH 4.6, 25°C)

McCormick, S.J.; Tunnicliff, G. Kinetics of inactivation of glutamate decarboxylase by cysteine-specific reagents (2001), Acta Biochim. Pol., 48, 573-578.
Organisms: Escherichia coli
Substrates and products: L-Glu -> 4-Aminobutanoate + CO2
Inhibitors (-): 5,5'-dithiobis(2-nitrobenzoate) (0.1 mM, 50.3% inhibition at pH 4.6, irreversible); Chloroacetamide (no inhibition at pH 4.6, marked inhibition at pH 6.0 or higher); HgCl2 (0.01 mM, 80.1% inhibition at pH 4.6, irreversible); NEM (no inhibition at pH 4.6, marked inhibition at pH 6.0 or higher); PCMB (0.1 mM, 68.5% inhibition at pH 4.6, irreversible)
pH optimum: 4-5

Strigacova, J.; Chovanec, P.; Liptaj, T.; Hudecova, D.; Tursky, T.; Simkovic, M.; Varecka, L. Glutamate decarboxylase activity in Trichoderma viride conidia and developing mycelia (2001), Arch. Microbiol., 175, 32-40.
Organisms: Trichoderma viride
Natural substrates and products: the activity is closely associated with its developmental status and may represent a link between differentiation events and energy metabolism
Substrates and products: L-Glu -> 4-Aminobutanoate + CO2
Activators (+): EDTA (2 mM, stimulates)
Inhibitors (-): cyclosporin A (up to 0.3 mM, partial inhibition of activity in homogenate, but not in the supernatant obtained after centrifuging the homogenate)
Localisation: membrane (bound to, highest specific activity is present in mitochondrial/vacuolar organellar fraction)
Source tissue: conidium (germination of conidia in the submerged culture leads to temporary decrease in GAD activity. After prolonged cultivation, the activity displays quasi-oscillatory changes. High activity in the stationary phase); mycelium (developing)
pH optimum: 4 (activity in conidia)
Temperature optimum: 30 °C (activity in conidia)
Stability: freezing-thawing leads to the partial increase of activity in the conidial homogenate

Davis, K.M.; Foos, T.; Bates, C.S.; Tucker, E.; Hsu, C.C.; Chen, W.; Jin, H.; Tyburski, J.B.; Schloss, J.V.; Tobin, A.J.; Wu, J.Y. A novel method for expression and large-scale production of human brain l-glutamate decarboxylase (2000), Biochem. Biophys. Res. Commun., 267, 777-782.
Organisms: Homo sapiens
Natural substrates and products: L-Glu -> 4-Aminobutanoate + CO2 (rate-limiting enzyme involved in the synthesis of gamma-aminobutyric acid)
Substrates and products: L-Glu -> 4-Aminobutanoate + CO2
Specific activity: 1.85 µmol/min/mg (GAD67); 1.96 µmol/min/mg (GAD65)
Storage: -20°C, enzyme concentration of at least 3 mg/ml, under argon, in 100 mM potassium phosphate buffer containing 2 mM 2-aminoethylisothiouronium bromide and 0.4 mM pyridoxal 5'-phosphate
Cloning: GST-GAD fusion protein expressed in Escherichia coli
Purification: large-scale purification of GAD65 and GAD67

Chen, C.H.; Battaglioli, G.; Martin, D.L.; Hobart, S.A.; Colon, W. Distinctive interactions in the holoenzyme formation for two isoforms of glutamate decarboxylase (2003), Biochim. Biophys. Acta, 1645, 63-71.
Organisms: Rattus norvegicus
Cofactors: pyridoxal 5'-phosphate (slower binding of pyridoxal 5'-phosphate to GAD67 than to GAD65, and less ease to dissociate pyridoxal 5'-phosphate from holoGAD67 than holoGAD54. TGAD67 is more highly saturated by the cofactor than GAD65. The two binding sites of GAD65 exhibit similar affinities for pyridoxal 5'-phosphate. One binding site of GAD67 exhibits a significantly higher affinity for pyridoxal 5'-phosphate than the other binding site)
Source tissue: brain

Primo, M.E.; Anton, E.A.; Villanueva, A.L.; Poskus, E.; Ermacora, M.R. Engineered variants of human glutamic acid decarboxylase (GAD) and autoantibody epitope recognition (2003), Clin. Immunol., 108, 38-45.
Organisms: Homo sapiens
Protein: patients with diabetes and thyroid autoimmune diseases
Natural substrates and products: of the two homolous forms of glutamic acid decarboxylase, GAD65 and GAD67, only GAD65 is a common target of autoimmunity
Application: medicine (the autoantibody profile in a variety of patients with diabetes and thyroid autoimmune diseases is probed by a set of GAD65/67 variants: GAD65, GAD65/67 hybrids spanning residues 1-95, 96-444 and 445-585, deltaGAD65, a truncated GAD65 spanning residues 69-585 and GAD67. DeltaGAD65 and GAD65 detect 137 and 125 positive patients, respectively. The hybrids react with 113 sera and in 3 cases disclosed cryptic epitopes. Eighteen patients react with GAD67, indicating GAD65-GAD67 cross-reactivity)

Capitani, G.; De Biase, D.; Aurizi, C.; Gut, H.; Bossa, F.; Grutter, M.G. Crystal structure and functional analysis of Escherichia coli glutamate decarboxylase (2003), EMBO J., 22, 4027-4037.
Organisms: Escherichia coli
Natural substrates and products: GadB together with the antiporter gadC constitutes the gad acid resistance system, which confers the ability for bacterial survival for at least 2 h in a strongly acidic environment
Substrates and products: L-Glu -> 4-Aminobutanoate + CO2
Cofactors: pyridoxal 5'-phosphate (the inactive mutant enzyme k276A contains very little pyridoxal 5'-phosphate, the inactive mutant enzyme K276H contains no pyridoxal 5'-phosphate)
Localisation: cytoplasm (localized exclusively in cytoplasm at neutral pH, but is recruited to the membrane when the pH falls); membrane (localized exclusively in cytoplasm at neutral pH, but is recruited to the membrane when the pH falls)
Variants: K276A (no decarboxylation of L-Glu. Transition temperature is 11°C higher than that of the wild-type enzyme. Limited proteolysis by trypsin shows that the mutant enzyme is more resistant to proteolytic degradation than the wild-type enzyme. Mutant enzyme contains very little pyridoxal 5'-phosphate); K276H (no decarboxylation of L-Glu. Transition temperature is 4°C higher than that of the wild-type enzyme. Mutant enzyme contains no pyridoxal 5'-phosphate)
Subunits: hexamer
Thermal stability: 51 °C (transition temperature of wild-type enzyme); 55 °C (transition temperature of mutant enzyme K276H); 62 °C (transition temperature of mutant enzyme K276A)
Stability: limited proteolysis by trypsin shows that the mutant enzyme is more resistant to proteolytic degradation than the wild-type enzyme
Crystal structure: isoform GadB, native and reduced, vapour diffusion method
Purification: mutant enzymes K276A and K276H
Names used: GadB

Papakonstantinou, T.; Law, R.H.P.; Gardiner, P.; Rowley, M.J.; Mackay, I.R. Comparative expression and purification of human glutamic acid decarboxylase from Saccharomyces cerevisiae and Pichia pastoris (2000), Enzyme Microb. Technol., 26, 645-652.
Organisms: Homo sapiens
Substrates and products: L-Glu -> 4-Aminobutanoate + CO2
Specific activity: 2.956 µmol/min/mg
Variants: creation of a hybrid form of GAD consisting of amino acids 1-101 of the human GAD67 protein fused to amino acids 96-585 of the human GAD65 protein, and modification of this to include a C-terminal hexa-His tag sequence. The hybrid GAD67/65-H6 is expressed in two yeast hosts: consitutively under the control of the plasmid oxidase promoter PGK1 in Saccharomyces cerevisiae, and inducibly under the control of the chromosomal alcohol oxidase promoter AOX1 in Pichia pastoris. The hybrid GAD67/65 is isolated at high specific activity and moderate yield, and the addition of the His6 tag sequence of the choice of the yeast strain does not appreciably affect enzyme activity, percentage recovery of GAD, protein purification or utility in diagnosis of diabetes in terms of specificity and sensitivity to the various sera
Cloning: creation of a hybrid form of GAD consisting of amino acids 1-101 of the human GAD67 protein fused to amino acids 96-585 of the human GAD65 protein, and modification of this to include a C-terminal hexa-His tag sequence. The hybrid GAD67/65-H6 is expressed in two yeast hosts: constitutively under the control of the plasmid oxidase promoter PGK1 in Saccharomyces cerevisiae, and inducibly under the control of the chromosomal alcohol oxidase promoter AOX1 in Pichia pastoris. The hybrid GAD67/65 is isolated at high specific activity and moderate yield, and the addition of the His6 tag sequence of the choice of the yeast strain does not appreciably affect enzyme activity, percentage recovery of GAD, protein purification or utility in diagnosis of diabetes in terms of specificity and sensitivity to the various sera
Names used: GAD

Tursky, T.; Bandzuchova, E. An endogenous activator of renal glutamic acid decarboxylase effects of adenosine triphosphate, phosphate and chloride on the activity of this enzyme (1999), Eur. J. Biochem., 262, 696-703.
Organisms: Rattus norvegicus
Substrates and products: L-Glu -> 4-Aminobutanoate + CO2
Metals and ions: KBr (50 mM, enhances GAD activity in renal cortex homogenate); KCl (50 mM, enhances GAD activity in renal cortex homogenate); LiCl (50 mM, enhances GAD activity in renal cortex homogenate); NaBr (50 mM, enhances GAD activity in renal cortex homogenate); NaCl (50 mM, enhances GAD activity in renal cortex homogenate)
Activators (+): ADP (2 mM, activation to about 170% of control without detergent. Activation to about 210% of control in presence of 1% Triton X-100); AMP (2 mM, activation to about 125% of control without detergent. Activation to about 140% of control in presence of 1% Triton X-100); ATP (2 mM, activation to about 150% of control in presence of 1% Triton, inhibition to 20% of control without detergent); CTP (2 mM, activation to about 110% of control without detergent. Activation to about 200% of control in presence of 1% Triton X-100); GTP (2 mM, activation to about 125% of control without detergent. Activation to about 190% of control in presence of 1% Triton X-100); UTP (2 mM, activation to about 140% of control without detergent. Activation to about 190% of control in presence of 1% Triton X-100)
Inhibitors (-): ATP (in presence of leupeptin in freshly prepared homogenates. Inhibition of enzyme from homogenates stored without Triton X-100 for 24 h at 4°C); EGTA (0.5 mM, 20% inhibition)
Localisation: membrane (the renal enzyme differs from the brain and pancreatic enzyme by its strong binding to membranes that is not influenced by detergents)
Source tissue: kidney (the renal enzyme differs from the brain and pancreatic enzyme by its strong binding to membranes that is not influenced by detergents)
Stability: ATP and phosphate together with chlorides stabilize renal GAD

Liu, W.H.; Wang, C.L. Culture conditions and some properties of glutamate decarboxylase produced by Monascus purpureus (2002), Food Sci. Agric. Chem., 4, 15-19.
Organisms: Monascus purpureus
Substrates and products: L-Glu -> 4-Aminobutanoate + CO2
Metals and ions: CoCl2 (1 mM, activation to 128% of control); MnCl2 (1 mM, activation to 133% of control)
Inhibitors (-): 2-mercaptoethanol (1 mM, 79% inhibition); BaCl2 (1 mM, 78% inhibition); CaCl2 (1 mM, 31% inhibition); CdCl2 (1 mM, 38% inhibition); CuCl2 (1 mM, 43% inhibition); dithiothreitol (1 mM, complete inhibition); EDTA (1 mM, 77% inhibition); FeCl3 (1 mM, 65% inhibition); HgCl2 (1 mM, 89% inhibition); MgCl2 (1 mM, 46% inhibition); Pb(CH3COO)2 (1 mM, 37% inhibition); SDS (1 mM, 26% inhibition); ZnCl2 (1 mM, 37% inhibition)
KM: 1.15 mM for L-Glu (pH 5.0, 37°C)
Localisation: intracellular
Subunits: dimer (2 * 74000, SDS-PAGE)
Molecular weight: 74000 Da (2 * 74000, SDS-PAGE); 153000 Da (gel filtration)
pH optimum: 5
pH range: 4.5-6 (pH 4.5: about 50% of maximal activity, pH 6.0: about 75% of maximal activity)
Temperature optimum: 37 °C
pH stability: 7 (25°C, 2 h, stable)
Thermal stability: 25 °C (pH 7.0, 2 h, stable); 37 °C (pH 7.0, 1 h, 35% loss of activity); 50 °C (pH 7.0, 30 min, 90% loss of activity)